Nucleotide Metabolism in an organism that the file does not name
Subsystem of OptFlux repository model iSR432, a genome-scale metabolic model of an organism that the file does not name. It holds 8 reactions.

1. nucleoside-triphosphatase(UTP) (NTP7), EC 3.6.1.15
   H2O + UTP C9H11N2O15P3 => H+ + Phosphate + UDP C9H11N2O12P2  (cytosol)

2. uridylatekinase(UMP) (URIDK1r), EC 2.7.4.22
   ATP C10H12N5O13P3 + UMP C9H11N2O9P <=> ADP C10H12N5O10P2 + UDP C9H11N2O12P2  (cytosol)

3. nucleoside-triphosphatase(CTP) (NTP5), EC 3.6.1.15
   CTP C9H12N3O14P3 + H2O => CDP C9H12N3O11P2 + H+ + Phosphate  (cytosol)

4. nucleoside-triphosphatase(dCTP) (NTP6), EC 3.6.1.15
   DCTP C9H12N3O13P3 + H2O => DCDP C9H12N3O10P2 + H+ + Phosphate  (cytosol)

5. nucleoside-triphosphatase(ATP) (NTP1), EC 3.6.1.15
   ATP C10H12N5O13P3 + H2O => ADP C10H12N5O10P2 + H+ + Phosphate  (cytosol)

6. nucleoside-triphosphatase(dATP) (NTP2), EC 3.6.1.15
   DATP C10H12N5O12P3 + H2O => DADP C10H12N5O9P2 + H+ + Phosphate  (cytosol)

7. nucleoside-triphosphatase(dTTP) (NTP9), EC 3.6.1.15
   DTTP C10H13N2O14P3 + H2O => DTDP C10H13N2O11P2 + H+ + Phosphate  (cytosol)

8. nucleoside-triphosphatase(dUTP) (NTP8), EC 3.6.1.15
   DUTP C9H11N2O14P3 + H2O => DUDP C9H11N2O11P2 + H+ + Phosphate  (cytosol)